Type: peptide

Targets:
OT receptor [Oxtr] (agonist, full agonist; pKi 6.9; rat; PMID 17300166)
V1A receptor [Avpr1a] (agonist, full agonist; pKi 5.5; rat; PMID 17300166)
V1B receptor [Avpr1b] (agonist, full agonist; pKi 9.4; rat; PMID 17300166)
V2 receptor [Avpr2] (agonist, full agonist; pKi 6.6; rat; PMID 17300166)

Ligand: d[Leu4,Dap8]VP